Isopentenyl diphosphate biosynthesis via mevalonate pathway in Rattus norvegicus (Rat)

Class: Isoprenoid biosynthesis

Sub-pathway: isopentenyl diphosphate from (R)-mevalonate
Step 1 of 3: Mevalonate kinase, gene Mvk, UniProt P17256, EC 2.7.1.36
  (R)-mevalonate + ATP = (R)-5-phosphomevalonate + ADP + H(+) [RHEA:17065] PMID:14680942
  Cofactors: Mg(2+)
  Regulation: Farnesyl pyrophosphate and geranyl pyrophosphate inhibit mevalonate kinase activity by binding competitively at the ATP-binding sites.
  Location: Cytoplasm. Peroxisome
  Evidence for the pathway: curator inference
